Diagram of genes that have been implicated in susceptibility to CL and ML disease caused by L
Wound healing genes and susceptibility to cutaneous leishmaniasis in Brazil. Léa Castellucci, et al. Infect Genet Evol. ;12(5):1102-1110. PMC3372530, F2

Diagram of genes that have been implicated in susceptibility to CL and ML disease caused by L. braziliensis in the area of Corte de Pedra, Bahia, Brazil, showing involvement of, and interaction with, the TGFβ pathway. Polymorphisms in genes annotated in red lettering have been associated with CL or ML disease.

Candidate Homo sapiens genes, from OCR of the figure and alias matching: IL6, TGFBR2, TGFBR1, IL6R, SMAD3, SMAD7, SMAD2, STAT3, SMAD4, SP1, FLI1, COL1A2
